# VIP peptides (gene VIP, UniProt P01284, HMDBP12710)

Organism: Sus scrofa
Specific function: VIP causes vasodilation, lowers arterial blood pressure, stimulates myocardial contractility, increases glycogenolysis and relaxes the smooth muscle of trachea, stomach and gall bladder.PHM-27 is a potent agonist of the calcitonin receptor CALCR, with similar efficacy as calcitonin (By similarity). PHI also causes vasodilation.
Domains: Hormone_2 (PF00123)

## Associated metabolites
Calcitonin

## Gene Ontology
Biological process: positive regulation of protein catabolic process; regulation of sensory perception of pain; negative regulation of potassium ion transport; phospholipase C-activating G-protein coupled receptor signaling pathway; mRNA stabilization; prolactin secretion; epinephrine secretion; positive regulation of epinephrine secretion; positive regulation of penile erection; adenylate cyclase-activating G-protein coupled receptor signaling pathway; learning or memory; regulation of protein localization; negative regulation of apoptotic process; negative regulation of smooth muscle cell proliferation; positive regulation of endothelial cell proliferation
Cellular component: extracellular region; neuron projection; perikaryon
Molecular function: neuropeptide hormone activity; peptide hormone receptor binding; hormone activity

## References
PMID 6947244, PMID 1329741, PMID 2843830, PMID 4854585